Pathway figure: Association analysis between chemical activity in the p53RE assay and chemical-induced increased expression of downstream genes in the p53 signaling pathway
Paper: Assessment of the DNA Damaging Potential of Environmental Chemicals Using a Quantitative High-Throughput Screening Approach to Measure p53 Activation. Kristine L. Witt, et al. Environ Mol Mutagen. ;58(7):494-507. PMC5555817, Figure 2
Candidate Homo sapiens genes, from OCR of the figure and alias matching: ATM, ATR, MYC

Caption: Association analysis between chemical activity in the p53RE assay and chemical-induced increased expression of downstream genes in the p53 signaling pathway. Blue text: chemical-gene data applied in the analysis; pink background: significant association between chemical activity in the p53RE assay and chemical-induced increased expression of the gene. Plot created by KEGG Mapper, http://www.kegg.jp/kegg/mapper.html
